Pathway figure: Electroacupuncture-induced neuroprotection in acute stroke rats: the role of astrocyte-mediated mitochondrial transfer
Paper: Mechanisms of electroacupuncture-induced neuroprotection in acute stroke rats: the role of astrocyte-mediated mitochondrial transfer. Yang Guo, et al. Cell Commun Signal. 2025;23(NA). PMC12219609, F6

Caption: Mechanism diagram illustrating how electroacupuncture may promote the intercellular transfer of mitochondria from astrocytes in the brains of MCAO rats by regulating the CD38-cADPR-Ca²⁺ signaling pathway and the expression of TNT-related proteins (F-actin, Miro1, TRAK1, and KIF5b)
